ASN transport in Acinetobacter baumannii AYE
Subsystem of Curated model of A. baumannii AYE (BioModels MODEL2406250007), a genome-scale metabolic model of Acinetobacter baumannii AYE. It holds 3 reactions.

1. L asparagine reversible transport via proton symport
   L-Asparagine [extracellular space] + H+ [extracellular space] -> L-Asparagine [cytosol] + H+ [cytosol]

2. L-asparagine transport via ABC system
   L-Asparagine [extracellular space] + ATP [cytosol] + H2O [cytosol] -> ADP [cytosol] + L-Asparagine [cytosol] + H+ [cytosol] + Phosphate [cytosol]

3. L-asparagine transport in via sodium symport
   L-Asparagine [extracellular space] + Sodium [extracellular space] -> L-Asparagine [cytosol] + Sodium [cytosol]